small regulatory RNA GlmZ
KEGG ortholog K18505
Symbol: glmZ

Functional classification:
* KEGG Orthology (KO) > Brite Hierarchies > Protein families: genetic information processing > Messenger RNA biogenesis
* KEGG Orthology (KO) > Brite Hierarchies > RNA family > Non-coding RNAs
* Messenger RNA biogenesis > Prokaryotic type > Bacterial mRNA degradation factors > Other RNA degradation factors > Bacterial Small RNA Regulators
* Non-coding RNAs > Other prokaryotic RNA > Small regulatory RNA

Genes in model organisms:
* Escherichia coli K-12 MG1655: glmZ

References:
* Kalamorz F et al. Feedback control of glucosamine-6-phosphate synthase GlmS expression depends on the small RNA GlmZ and involves the novel protein YhbJ in Escherichia coli. Mol Microbiol 65:1518-33 (2007) doi:10.1111/j.1365-2958.2007.05888.x
